Pigt (MGI:MGI:1926178)
GO-CAM causal activity model. Organism: Mus musculus.

Annotated activities:
- Pigt acts causally upstream of or within neuron differentiation [direct assay: PMID 16516892]
- Pigt acts causally upstream of or within neuron apoptotic process [direct assay: PMID 16516892]
Other statements:
- Pigt (located in cytoplasm) [direct assay: PMID 16516892]
- Pigt (located in cytoplasmic vesicle) [direct assay: PMID 16516892]